Gna12 (MGI:MGI:95767)
GO-CAM causal activity model. Organism: Mus musculus.

Annotated activities:
- Gna12 has GTPase activity [PMID 2508088]
- Gna12 acts causally upstream of or within cell differentiation [PMID 9305907]
- Gna12 acts causally upstream of or within intracellular signal transduction [PMID 10037795]
- Gna12 acts causally upstream of or within Rho protein signal transduction [PMID 10037795]
- Gna12 acts causally upstream of or within in utero embryonic development [PMID 12077299]
- Gna12 acts causally upstream of or within negative regulation of vascular associated smooth muscle cell proliferation [PMID 29453251]
- Gna12 acts causally upstream of or within regulation of cell shape [PMID 10037795]
- Gna12 acts causally upstream of or within G protein-coupled receptor signaling pathway [PMID 29453251]
- Gna12 acts causally upstream of or within embryonic digit morphogenesis [PMID 12077299]
- Gna12 acts causally upstream of or within negative regulation of vascular associated smooth muscle cell migration [PMID 29453251]
Other statements:
- Gna12 (part of heterotrimeric G-protein complex) [PMID 9305907]